M-phase inducer phosphatase (MIH1, UniProt P23748)

Organism: Saccharomyces cerevisiae S288C
EC: 3.1.3.48

Function:
Protein tyrosine phosphatase involved in cell cycle control; regulates the phosphorylation state of Cdc28p; homolog of S. pombe cdc25. - Yeast Genome

Regulation:
Mitogen-activated protein kinase SLT2/MPK1 inhibits (-) M-phase inducer phosphatase
M-phase inducer phosphatase activates (+) Dephosphorylated G2/mitotic-specific cyclin-1
M-phase inducer phosphatase activates (+) Dephosphorylated G2/mitotic-specific cyclin-2 CLB2
M-phase inducer phosphatase activates (+) Dephosphorylated cyclin-dependent kinase 1